S-adenosyl-L-methionine biosynthesis in Geobacter metallireducens (strain ATCC 53774 / DSM 7210 / GS-15)

Class: Amino-acid biosynthesis

Sub-pathway: S-adenosyl-L-methionine from L-methionine
Step 1 of 1: S-adenosylmethionine synthase, gene metK (Gmet_1290), UniProt Q39W48, EC 2.5.1.6
  L-methionine + ATP + H2O = S-adenosyl-L-methionine + phosphate + diphosphate [RHEA:21080]
  Cofactors: Mg(2+), K(+)
  Location: Cytoplasm
  Evidence for the pathway: by sequence model
